Kinetic measurements of one enzymatic reaction
Enterococcus faecalis: D-alanine---D-alanine ligase (EC 6.3.2.4), vanB (Q06893). Source: Purification and characterization of the VanB ligase associated with type B vancomycin resistance in Enterococcus faecalis V583 (PMID 7957913).
  forward direction; recombinant; pH 7.8; concentration(ATP) 0.005 M, concentration(D-Alanine) 0.0004 to 0.004 M, Km(D-Alanine) 0.0012 ± 0.0004 M, Km(D-Alanine) 0.034 ± 0.0011 M, kcat 4.1 ± 0.03333 s^-1, kcat/Km(D-Alanine) 120 ± 4.1 M^-1 s^-1, Km(ATP) 6.9e-05 ± 2.1e-06 M
Enterococcus faecium: D-alanine---D-alanine ligase (EC 6.3.2.4), vanA (P25051). Source: Molecular basis for vancomycin resistance in Enterococcus faecium BM4147: biosynthesis of a depsipeptide peptidoglycan precursor by vancomycin resistance proteins VanH and VanA (PMID 1931965).
  forward direction; recombinant; pH 8.6, 25 °C; concentration(ATP) 0.006 M, Km(D-Alanine) 0.038 M, concentration(D-Alanine) 0.0002 M, Km(D-Alanine) 0.0038 M, concentration(unknown compound) 0.128 mg/ml
  forward direction; recombinant; pH 8.6; concentration(D-Alanine) 0.01 M, kcat 4.917 s^-1
Enterococcus faecium: D-alanine---D-alanine ligase (EC 6.3.2.4), vanA (P25051). Source: Identification of vancomycin resistance protein VanA as a D-alanine:D-alanine ligase of altered substrate specificity (PMID 1998664).
  forward direction; recombinant; pH 8.6; Km(D-Alanine) 0.0034 M, Km(ATP) 0.000116 M, Km(D-Alanine) 0.038 M
  forward direction; rate law Noncompetitive product inhibition; recombinant; pH 8.6; Ki(D-Alanyl-D-alanine) 0.0023 M
  forward direction; inhibited by Cycloserine; rate law Competitive inhibition; recombinant; pH 8.6; Ki(Cycloserine) 0.00073 M
  forward direction; inhibited by Aminoalkyl phosphinate; rate law Competitive inhibition; recombinant; pH 8.6; Ki(Aminoalkyl phosphinate) 0.00043 M, rate const. 0.08167 s^-1
Salmonella typhimurium: D-alanine---D-alanine ligase (EC 6.3.2.4). Source: Kinetic evidence for the formation of D-alanyl phosphate in the mechanism of D-alanyl-D-alanine ligase (PMID 2188969).
  forward direction; rate law Sequential ordered Ter Ter; pH 7.5, 25 °C; Km(ATP) 2.2e-05 ± 2e-06 M, concentration(ATP) 3.3e-05 to 0.001 M, concentration(D-Alanine) 0.0002 to 0.01 M, Km(D-Alanine) 0.00061 ± 4e-05 M
  reverse direction; rate law Sequential ordered Ter Ter; pH 7.5, 25 °C; Km(D-Alanyl-D-alanine) 3.9e-05 ± 2e-06 M, concentration(Phosphate) 0.075 M, Km(ADP) 5.4e-06 ± 5e-07 M
  reverse direction; rate law Sequential ordered Ter Ter; pH 7.5, 25 °C; Km(D-Alanyl-D-alanine) 2e-05 ± 5e-06 M, concentration(ADP) 0.0002 M, Km(Phosphate) 0.0077 ± 0.0019 M
  reverse direction; rate law Sequential ordered Ter Ter; pH 7.5, 25 °C; Km(ADP) 4e-06 ± 2e-06 M, concentration(D-Alanyl-D-alanine) 0.0002 M, Km(Phosphate) 0.0068 ± 0.0015 M
  forward direction; rate law Noncompetitive product inhibition; pH 7.6, 25 °C; Ki(Phosphate) 0.129 ± 0.024 M, concentration(D-Alanine) 0.001 M, Ki(Phosphate) 0.037 ± 0.013 M
  forward direction; rate law Noncompetitive product inhibition; pH 7.6, 25 °C; Ki(Phosphate) 0.018 ± 0.003 M, concentration(D-Alanine) 0.025 M, Ki(Phosphate) 0.155 ± 0.009 M
  forward direction; rate law Noncompetitive product inhibition; pH 7.6, 25 °C; Ki(Phosphate) 0.031 ± 0.008 M, concentration(D-Alanine) 0.1 M, Ki(Phosphate) 0.163 ± 0.019 M
  forward direction; rate law Uncompetitive product inhibition; pH 7.6, 25 °C; concentration(D-Alanine) 0.001 M, Ki(D-Alanyl-D-alanine) 6.5e-05 ± 2.1e-05 M
  forward direction; rate law Uncompetitive product inhibition; pH 7.6, 25 °C; concentration(D-Alanine) 0.1 M, Ki(D-Alanyl-D-alanine) 0.000228 ± 1.6e-05 M
  forward direction; rate law Noncompetitive product inhibition; pH 7.6, 25 °C; Ki(Phosphate) 0.113 ± 0.01 M, concentration(ATP) 0.001 M, Ki(Phosphate) 0.082 ± 0.027 M
  forward direction; rate law Noncompetitive product inhibition; pH 7.6, 25 °C; concentration(ATP) 0.001 M, Ki(D-Alanyl-D-alanine) 1.7e-05 ± 3e-06 M, Ki(D-Alanyl-D-alanine) 0.0001 ± 1.2e-05 M
  forward direction; rate law Competitive product inhibition; pH 7.6, 25 °C; concentration(D-Alanine) 0.1 M, Ki(ADP) 9e-06 ± 2e-06 M
  reverse direction; rate law Substrate inhibition; pH 7.5, 25 °C; Km(D-Alanyl-D-alanine) 3e-05 ± 1e-05 M, concentration(D-Alanyl-D-alanine) 0 to 0.0055 M, concentration(ADP) 0.001 M, concentration(Phosphate) 0.075 M, Ki(D-Alanyl-D-alanine) 0.00115 ± 5e-05 M

Reaction: ATP + 2 D-Alanine <-> ADP + Phosphate + D-Alanyl-D-alanine (SABIO-RK)